poseltinib
Type: synthetic organic

Targets:
- Bruton tyrosine kinase [BTK] (inhibitor, inhibition; pIC50 7.3; human)
- Janus kinase 3 [JAK3] (inhibitor, inhibition; pIC50 7.3; human)